teleocidins
Mus musculus, Comparative Toxicogenomics Database, MeSH C022176

Effects on cell and tissue processes:
- kaempferol inhibits the reaction [teleocidins results in increased activation of protein kinase C activity], in Skin (PMID 3089985)
- Luteolin inhibits the reaction [teleocidins results in increased activation of protein kinase C activity], in Skin (PMID 3089985)
- morin inhibits the reaction [teleocidins results in increased activation of protein kinase C activity], in Skin (PMID 3089985)
- Quercetin inhibits the reaction [teleocidins results in increased activation of protein kinase C activity], in Skin (PMID 3089985)
- teleocidins results in increased activation of protein kinase C activity, in Skin (PMID 3089985)
